A glycan

## Properties
Mass: 1392.3
Composition: (GlcNAc)3 (LFuc)1 (Man)3 (Xyl)1

This glycan is (GlcNAc)3 (LFuc)1 (Man)3 (Xyl)1.
KEGG glycan G00861

## References
Kimura Y et al. N-linked oligosaccharides of glycoproteins from Ginkgo biloba pollen, an allergenic pollen. Biosci Biotechnol Biochem 65:2001-6 (2001) PMID:11676012
Misaki R et al. Glycoproteins secreted from suspension-cultured tobacco BY2 cells have distinct glycan structures from intracellular glycoproteins. Biosci Biotechnol Biochem 65:2482-8 (2001) PMID:11791722
Olczak M and Watorek W. Processing of N-glycans of two yellow lupin phosphohydrolases during seed maturation and dormancy. Phytochemistry 61:645-55 (2002) PMID:12423885
